(2-hydroxy-4-(octyloxy)phenyl)phenylmethanone
Homo sapiens, Comparative Toxicogenomics Database, MeSH C104570

(2-hydroxy-4-(octyloxy)phenyl)phenylmethanone results in decreased activity of protein:
- HSD3B1 (PMID 37217011)
